Organism: Cryptococcus deneoformans (strain B-3501A) (Cryptococcus neoformans var. neoformans serotype D)

Member: Dol-P-Man:Man(5)GlcNAc(2)-PP-Dol alpha-1,3-mannosyltransferase, gene ALG3 (CNBI2040), UniProt P0CN93, EC 2.4.1.258
  an alpha-D-Man-(1->2)-alpha-D-Man-(1->2)-alpha-D-Man-(1->3)-[alpha-D-Man-(1->6)]-beta-D-Man-(1->4)-beta-D-GlcNAc-(1->4)-alpha-D-GlcNAc-diphospho-di-trans,poly-cis-dolichol + a di-trans,poly-cis-dolichyl beta-D-mannosyl phosphate => an alpha-D-Man-(1->2)-alpha-D-Man-(1->2)-alpha-D-Man-(1->3)-[alpha-D-Man-(1->3)-alpha-D-Man-(1->6)]-beta-D-Man-(1->4)-beta-D-GlcNAc-(1->4)-alpha-D-GlcNAc-diphospho-di-trans,poly-cis-dolichol + a di-trans,poly-cis-dolichyl phosphate + H(+) [RHEA:29527]
  Location: Endoplasmic reticulum membrane; Multi-pass membrane protein
  Function: Dol-P-Man:Man(5)GlcNAc(2)-PP-Dol alpha-1,3-mannosyltransferase that operates in the biosynthetic pathway of dolichol-linked oligosaccharides, the glycan precursors employed in protein asparagine (N)-glycosylation. The assembly of dolichol-linked oligosaccharides begins on the cytosolic side of the endoplasmic reticulum membrane and finishes in its lumen. The sequential addition of sugars to dolichol pyrophosphate produces dolichol-linked oligosaccharides containing fourteen sugars, including two GlcNAcs, nine mannoses and three glucoses. Once assembled, the oligosaccharide is transferred from the lipid to nascent proteins by oligosaccharyltransferases. In the lumen of the endoplasmic reticulum, adds the first dolichyl beta-D-mannosyl phosphate derived mannose in an alpha-1,3 linkage to Man(5)GlcNAc(2)-PP-dolichol to produce Man(6)GlcNAc(2)-PP-dolichol.
  Evidence for the pathway: by similarity

Pathway: protein glycosylation (protein modification) in Cryptococcus deneoformans (strain B-3501A) (Cryptococcus neoformans var. neoformans serotype D).
